Possible Drosophila melanogaster genes, matched automatically to the figure's text: nec, imd, Dredd, Dif

Caption: Distal components of the dorso-ventral, Toll, and Imd signaling pathways. (A) The distal part of the embryonic dorso-ventral patterning pathway, showing the end of the proteolytic cascade that leads to the cleavage of Spaetzle and intracellular signaling. (B) Established elements of the distal part of the Toll pathway, where a serpin, nec, regulated a proteolytic cascade leading to the cleavage of Spaetzle. This pathway reuses many of the components seen in embryonic dorso-ventral patterning, and it is induced by infection with Gram-positive bacteria and fungi. (C) Established elements of the Imd pathway, which is induced by Gram-negative bacteria. At present, none of components in the extracellular cascades are known for this pathway.
Paper: A genome-wide analysis of immune responses in Drosophila. Phil Irving, et al. Proc Natl Acad Sci U S A. 2001 Dec 18;98(26):15119-15124. PMC64993, Figure 2
Pathway figure: Distal components of the dorso-ventral, Toll, and Imd signaling  pathways
